Phenylephrine
Felis catus, Comparative Toxicogenomics Database, MeSH D010656

Phenylephrine results in increased phosphorylation of protein:
- MAPK1, MAPK3, MTOR, RPS6KB1 (PMID 17976640)

Interactions in context:
- RAF1 protein affects the reaction [Phenylephrine results in increased phosphorylation of MAPK1 protein] (PMID 17976640)
- RAF1 protein affects the reaction [Phenylephrine results in increased phosphorylation of MAPK3 protein] (PMID 17976640)
- Wortmannin inhibits the reaction [Phenylephrine results in increased phosphorylation of MTOR protein] (PMID 17976640)
- Wortmannin inhibits the reaction [Phenylephrine results in increased phosphorylation of RPS6KB1 protein] (PMID 17976640)
